Organism: Escherichia coli
Category: Metabolite Pathway / Signaling

Description:
When arabinose is absent, cells do not need the araBAD products for breaking down arabinose. Therefore, dimeric AraC acts as a repressor: one monomer binds to the operator of the araBAD gene (araO2), another monomer binds to a distant DNA half site known as araI1. This leads to the formation of a DNA loop. This orientation blocks RNA polymerase from binding to the araBAD promoter. Therefore, transcription of structural gene araBAD is inhibited.

Proteins:
RpoA

Genes in the diagram:
araC, rpoE, rpoB, rpoA, rpoH, fliA, araO2

Compounds and other labels in the diagram:
Arabinose; araO1; araO2; Promoter araBAD; Promoter araC; Protein

References:
PMID 20491933, PMID 7019009, PMID 7008027, PMID 6283093, PMID 6379605, PMID 2235479, PMID 323055, PMID 3549461, PMID 2549050, PMID 7686882, PMID 6287430, PMID 6278450, PMID 8265357, PMID 6266829, PMID 9278503, PMID 6280141, PMID 6280140

Pathway: Ara operon Inactivation (Negative regulation of araBAD) (SMP0664837, PW101972)